Reaction catalysed:
- (24S)-hydroxycholesterol + reduced [NADPH--hemoprotein reductase] + O2 = (24S)-7alpha-dihydroxycholesterol + oxidized [NADPH--hemoprotein reductase] + H2O + H(+)
Rhea reactions: (24S)-hydroxycholesterol + reduced [NADPH--hemoprotein reductase] + O2 = (24S)-7alpha-dihydroxycholesterol + oxidized [NADPH--hemoprotein reductase] + H2O + H(+) (RHEA:46124)
Cofactors recorded on its proteins: heme (9)
Pathways recorded on its proteins:
- Lipid metabolism; bile acid biosynthesis (9)
- Steroid metabolism; cholesterol degradation (7)
- Steroid hormone biosynthesis (2)

Swiss-Prot proteins (9 in 5 organisms):
- Homo sapiens (Human): CYP39A1 (Q9NYL5), CYP7A1 (P22680), CYP7B1 (O75881)
- Mus musculus (Mouse): Cyp39a1 (Q9JKJ9), Cyp7a1 (Q64505), Cyp7b1 (Q60991)
- Oryctolagus cuniculus (Rabbit): CYP7A1 (P51542)
- Rattus norvegicus (Rat): Cyp7a1 (P18125)
- Sus scrofa (Pig): CYP7A1 (O46491)

This is EC 1.14.14.26, 24-hydroxycholesterol 7alpha-hydroxylase.
Other names: 24-hydroxycholesterol 7alpha-monooxygenase
Class: Oxidoreductases (EC 1.-.-.-) > Acting on paired donors, with incorporation or reduction of molecular oxygen. The oxygen incorporated need not be derived from O2 (EC 1.14.-.-) > With reduced flavin or flavoprotein as one donor, and incorporation of one atom of oxygen (EC 1.14.14.-)
Comments:
- Found in liver microsomes and in ciliary non-pigmented epithelium.
- Specific for (24S)-cholest-5-ene-3beta,24-diol, which is formed mostly in the brain by EC 1.14.14.25.
- The direct electron donor to the enzyme is EC 1.6.2.4.
- Formerly EC 1.14.13.99.
